Module: UDP-MurNAc biosynthesis, anhMurNAc => UDP-MurNAc
KEGG module M00996
Class: Pathway modules > Glycan metabolism > Nucleotide sugar biosynthesis

Reaction steps:
1) 1,6-Anhydro-N-acetyl-beta-muramate => N-Acetylmuramic acid 6-phosphate. ATP + 1,6-Anhydro-N-acetyl-beta-muramate + H2O <=> ADP + N-Acetylmuramic acid 6-phosphate (R12755, EC 2.7.1.170); catalysed by anhydro-N-acetylmuramic acid kinase (anmK, K09001). Genes: E. coli anmK.
2) N-Acetylmuramic acid 6-phosphate => N-Acetylmuramate. N-Acetylmuramic acid 6-phosphate + H2O <=> N-Acetylmuramate + Orthophosphate (R11785, EC 3.1.3.105); catalysed by N-acetyl-D-muramate 6-phosphate phosphatase (mupP, K22292).
3) N-Acetylmuramate => N-Acetylmuramic acid alpha-1-phosphate. N-Acetylmuramate + ATP <=> N-Acetylmuramic acid alpha-1-phosphate + ADP (R11024, EC 2.7.1.221); catalysed by N-acetylmuramate 1-kinase (amgK, K07102).
4) N-Acetylmuramic acid alpha-1-phosphate => UDP-N-acetylmuramate. N-Acetylmuramic acid alpha-1-phosphate + UTP <=> UDP-N-acetylmuramate + Diphosphate (R11025, EC 2.7.7.99); catalysed by N-acetyl-alpha-D-muramate 1-phosphate uridylyltransferase (murU, K00992).

Required orthologs, block by block:
1) anhydro-N-acetylmuramic acid kinase (anmK, K09001)
2) N-acetyl-D-muramate 6-phosphate phosphatase (mupP, K22292)
3) N-acetylmuramate 1-kinase (amgK, K07102)
4) N-acetyl-alpha-D-muramate 1-phosphate uridylyltransferase (murU, K00992)

Logical definition:
K09001 K22292 K07102 K00992

Organisms with the complete set:
* 1585 genomes: Bacteria 1582, Other 3
* Including Gallaecimonas kandeliae, Xylella fastidiosa 9a5c, Xylella fastidiosa Temecula1, Xylella fastidiosa M12, Xylella fastidiosa M23, Xylella fastidiosa subsp. fastidiosa GB514

Pathways:
* Amino sugar and nucleotide sugar metabolism (map00520)
* Metabolic pathways (map01100)
* Biosynthesis of nucleotide sugars (map01250)

References:
* Borisova M et al. The N-Acetylmuramic Acid 6-Phosphate Phosphatase MupP Completes the Pseudomonas Peptidoglycan Recycling Pathway Leading to Intrinsic Fosfomycin Resistance. MBio 8:e00092-17 (2017) doi:10.1128/mBio.00092-17
